Organism: Bacillus cereus (strain ATCC 10987 / NRS 248)

Sub-pathway: CO(2) and NH(3) from urea (urease route)
Step 1 of 1: Urease subunit gamma, gene ureA (BCE_3664), UniProt Q733J4, EC 3.5.1.5
  urea + 2 H2O + H(+) = hydrogencarbonate + 2 NH4(+) [RHEA:20557]
  Location: Cytoplasm
  Evidence for the pathway: by sequence model
Step 1 of 1: Urease subunit beta, gene ureB (BCE_3663), UniProt Q733J5, EC 3.5.1.5
  urea + 2 H2O + H(+) = hydrogencarbonate + 2 NH4(+) [RHEA:20557]
  Location: Cytoplasm
  Evidence for the pathway: by sequence model
Step 1 of 1: Urease subunit alpha, gene ureC (BCE_3662), UniProt Q733J6, EC 3.5.1.5
  urea + 2 H2O + H(+) = hydrogencarbonate + 2 NH4(+) [RHEA:20557]
  Cofactors: Ni cation
  Location: Cytoplasm
  Evidence for the pathway: by sequence model

Pathway: urea degradation (nitrogen metabolism) in Bacillus cereus (strain ATCC 10987 / NRS 248).
